A drug

Properties:
* Formula: C29H28BrN7O3
* Exact mass: 601.1437
* Mol weight: 602.48

Efficacy:
* Complement factor D inhibitor

Targets:
* CFD

Pathways of the targets:
* Complement and coagulation cascades (hsa04610)

This drug is Vemircopan (USAN/INN).
KEGG drug D12481

Classification:
* Target-based classification of drugs > Peptidases and inhibitors > Serine peptidases > Chymotrypsin family > CFD

Comment:
* Treatment of immune-complement diseases including paroxysmal nocturnal hemoglobinuria

Cross-references:
* CAS: 2086178-00-7
* PubChem: 497620894
